# 2',3,4,4',6'-pentahydroxychalcone:oxygen oxidoreductase
KEGG reaction R08005

Equation
Eriodictyol chalcone + Oxygen <=> Bracteatin + H2O

Compounds
- H2O (C00001, H2O)
- Oxygen (C00007, O2)
- Bracteatin (C08577, C15H10O7)
- Eriodictyol chalcone (C15525, C15H12O6)

Substrate-product pairs
- Bracteatin / Eriodictyol chalcone (RC02001)

Enzymes
- aureusidin synthase (EC 1.21.3.6)
